MNXR143980: reaction in the MetaNetX namespace

Reaction: (2R)-homocitrate (MNXM1363997) + a NifEN protein complex carrying an L-cluster (MNXM164482) + a NifQ protein with a [Mo-Fe-S] cluster (MNXM166804) + ATP (MNXM3) = a NifEN protein complex carrying an M-cluster (MNXM164483) + an apo NifQ protein (MNXM167012) + ADP (MNXM40333) + phosphate (MNXM9) + H2O (WATER)
Not balanced or not checked.
Compounds:
- (2R)-homocitrate (MNXM1363997; chebi:58884), C7H7O7, charge -3, SMILES O=C([O-])CC[C@@](O)(CC(=O)[O-])C(=O)[O-]
- a NifEN protein complex carrying an L-cluster (MNXM164482; metacycM:NifEN-L-clutser)
- a NifQ protein with a [Mo-Fe-S] cluster (MNXM166804; metacycM:holo-NifQ)
- ATP (MNXM3; chebi:30616), C10H12N5O13P3, charge -4, SMILES NC1=NC=NC2=C1N=CN2[C@@H]1O[C@H](COP(=O)([O-])OP(=O)([O-])OP(=O)([O-])[O-])[C@@H](O)[C@H]1O
- a NifEN protein complex carrying an M-cluster (MNXM164483; metacycM:NifEN-M-cluster)
- an apo NifQ protein (MNXM167012; metacycM:apo-NifQ)
- ADP (MNXM40333; chebi:456216), C10H12N5O10P2, charge -3, SMILES NC1=NC=NC2=C1N=CN2[C@@H]1O[C@H](COP(=O)([O-])OP(=O)([O-])[O-])[C@@H](O)[C@H]1O
- phosphate (MNXM9; chebi:43474), HO4P, charge -2, SMILES [H]OP(=O)([O-])[O-]
- H2O (WATER; mnx:WATER), H2O, charge 0, SMILES [H]O[H]

The same reaction in each source database:
- MetaCyc RXN-17059: (2R)-homocitrate + a NifEN protein complex carrying an L-cluster + a NifQ protein with a [Mo-Fe-S] cluster + ATP => a NifEN protein complex carrying an M-cluster + an apo NifQ protein + ADP + phosphate + H2O
